Text mining of the figure suggests these Homo sapiens genes: STARD3NL, CTNNB1, ANXA2, APC, RUNX2, ALPL, ALPI
Text mining of the figure suggests these Mus musculus genes: Stard3nl, Ctnnb1, Anxa2, Apc, Runx2, Alpl, Alpi

Caption: Schematic diagram representing the regulation of Stard3nl in osteogenic differentiation. Normally, Anxa2 promotes β‐catenin nuclear translocation, activating Wnt/β‐catenin signalling and inducing further stimulation of osteoblast marker genes for osteogenic differentiation. Upon upregulation of Stard3nl, Stard3nl binds with Anxa2, inhibiting β‐catenin expression and the nuclear translocation of β‐catenin, thus resulting into inactivation in Wnt/β‐catenin signalling and suppression of downstream osteogenesis
Paper: STARD3NL inhibits the osteogenic differentiation by inactivating the Wnt/β‐catenin pathway via binding to Annexin A2 in osteoporosis. Yuexin Xu, et al. J Cell Mol Med. 2022 Mar;26(5):1643-1655. PMC8899174, F7
Pathway figure: STARD3NL inhibits the osteogenic differentiation by inactivating the Wnt/B‐catenin pathway via binding to Annexin A2 in osteoporosis
